Curated chemical-gene interactions, Comparative Toxicogenomics Database
Organism: Homo sapiens

The compound results in increased expression of mRNA:
- DDIT3, ERN1, HSPA5 (PMID 37013980)

The compound results in increased expression of protein:
- DDIT3, ERN1, HSPA5 (PMID 37013980)

The compound results in decreased phosphorylation of protein:
- AKT1, RELA (PMID 29782821)

The compound results in increased activity of protein:
- CASP3 (PMID 29782821)
- CASP9 (PMID 37013980)

The compound results in increased cleavage of protein:
- PARP1 (PMID 37013980)

Interactions in context:
- [Gemcitabine co-treated with the compound] results in decreased phosphorylation of AKT1 protein (PMID 29782821)
- [the compound co-treated with Gemcitabine] results in decreased phosphorylation of AKT1 protein (PMID 29782821)
- the compound promotes the reaction [Gemcitabine results in increased activity of CASP3 protein] (PMID 29782821)
- the compound promotes the reaction [Gemcitabine results in increased expression of and results in increased activity of CASP3 protein] (PMID 29782821)
- the compound results in increased expression of and results in increased activity of CASP3 protein (PMID 29782821)
- the compound results in decreased expression of and affects the localization of HMGB1 protein (PMID 37013980)
- the compound inhibits the reaction [Gemcitabine results in increased phosphorylation of RELA protein] (PMID 29782821)

Effects on cell and tissue processes:
- the compound results in increased apoptotic process, in Cervix Uteri, Cell Line, Tumor (PMID 37013980)
- the compound results in increased ATP transport, in Cervix Uteri, Cell Line, Tumor (PMID 37013980)
- the compound promotes the reaction [Gemcitabine results in decreased cell growth], in Bone and Bones, Cell Line, Tumor (PMID 29782821)
- the compound results in decreased cell growth, in Bone and Bones, Cell Line, Tumor (PMID 29782821)
- benzyloxycarbonylvalyl-alanyl-aspartyl fluoromethyl ketone inhibits the reaction [the compound results in decreased cellular metabolic process], in Cervix Uteri, Cell Line, Tumor (PMID 37013980)
- the compound results in decreased cellular metabolic process, in Cervix Uteri, Cell Line, Tumor (PMID 37013980)
- the compound results in increased DNA catabolic process, endonucleolytic, in Cervix Uteri, Cell Line, Tumor (PMID 37013980)
- the compound results in increased endoplasmic reticulum unfolded protein response, in Cervix Uteri, Cell Line, Tumor (PMID 37013980)

Compound: licoricidin (MeSH C401293)
